Organism: Streptococcus equi subsp. zooepidemicus (strain H70)

Sub-pathway: D-fructose 6-phosphate from N-acetylneuraminate
Step 5 of 5: Glucosamine-6-phosphate deaminase, gene nagB (SZO_13390), UniProt C0MCU1, EC 3.5.99.6
  alpha-D-glucosamine 6-phosphate + H2O = beta-D-fructose 6-phosphate + NH4(+) [RHEA:12172]
  Function: Catalyzes the reversible isomerization-deamination of glucosamine 6-phosphate (GlcN6P) to form fructose 6-phosphate (Fru6P) and ammonium ion.
  Evidence for the pathway: by sequence model

Pathway: N-acetylneuraminate degradation (amino-sugar metabolism) in Streptococcus equi subsp. zooepidemicus (strain H70).
